Organism: Homo sapiens

Receptors in cell-cell communication lists:
1. IGF1 (Insulin-like growth factor 1): listed by OmniPath ligrecextra; stimulation; PMID 10407151, 16924115, 22578544, 10350456
2. IGF2 (Insulin-like growth factor 2): listed by OmniPath ligrecextra; inhibition; PMID 10407151, 10810289, 33961781, 22578544
3. IGFL3 (Insulin growth factor-like family member 3): listed by OmniPath ligrecextra; inhibition

Ligand: IGFBP1
Protein name: Insulin-like growth factor-binding protein 1